hyperpolarisation, neuron leads to N/A, Ataxia, paralysis, or hyperactivity
Key event relationship 755, AOP-Wiki
Upstream event: hyperpolarisation, neuron
Downstream event: N/A, Ataxia, paralysis, or hyperactivity

Part of:
- Glutamate-gated chloride channel activation leading to acute mortality (AOP 113)